Reaction: 4-Hydroxy-4-(methylnitrosoamino)-1-(3-pyridinyl)-1-butanone = 4-oxo-4-(pyridin-3-yl)butanal + N-nitrosomethanamine
Mass and charge balanced.
Compounds:
- 4-Hydroxy-4-(methylnitrosoamino)-1-(3-pyridinyl)-1-butanone (MNXM10190; chebi:82564), C10H13N3O3, charge 0, SMILES CN(N=O)C(O)CCC(=O)C1=CN=CC=C1
- 4-oxo-4-(pyridin-3-yl)butanal (MNXM10233; chebi:66879), C9H9NO2, charge 0, SMILES O=CCCC(=O)C1=CN=CC=C1
- N-nitrosomethanamine (MNXM12406; chebi:82565), CH4N2O, charge 0, SMILES [H]N(N=O)C([H])([H])[H]

The same reaction in each source database:
- KEGG: 4-Hydroxy-4-(methylnitrosoamino)-1-(3-pyridinyl)-1-butanone <=> 4-Oxo-1-(3-pyridyl)-1-butanone + N-Nitrosomethanamine
- ModelSEED: 4-Hydroxy-4-(methylnitrosoamino)-1-(3-pyridinyl)-1-butanone = 4-Oxo-1-(3-pyridyl)-1-butanone + N-nitrosomethanamine
- VMH: 4-Hydroxy-4-(Methylnitrosoamino)-1-(3-Pyridinyl)-1-Butanone => 4-Oxo-1-(3-Pyridyl)-1-Butanone + N-Nitrosomethanamine

Names: R09433

Source identifiers: KEGG R09433, ModelSEED rxn16270, VMH HMR_7071
MetaNetX MNXR112857
